Organism: Mus musculus
Source: CORUM 5.0

Subunits:
1. Inpp5d
2. Sh2d1a
3. Slamf1

Complex: Slam-SAP-SHIP complex